Caption: (A) Schematic pathway of nitrofuran reduction by NTR enzymes. C5 and C2 of the furan ring are numbered. (B) Nitrofuran resistance by mutations that disrupt prodrug activation. (C) Nitrofuran resistance mechanism by a mutant of β-lactamase CTX-M-14 (blaCTX-M-14) that catalyzes nitrofuran hydrolysis. NTR, nitroreductase.
Paper: Nitrofurans: Revival of an “old” drug class in the fight against antibiotic resistance. Vuong Van Hung Le, et al. PLoS Pathog. 2021 Jul;17(7):e1009663. PMC8266087, F1
Pathway figure: Nitrofuran activation and resistance
